Pathway figure: Liver disease, coagulopathies and transfusion therapy
Paper: Liver disease, coagulopathies and transfusion therapy. Pier Mannuccio Mannucci, et al. Blood Transfus. 2013 Jan;11(1):32-36. PMC3557474, F1
Text mining of the figure suggests these Homo sapiens genes: FGG, FGB, BTK, FGA, TF, COX8A, TFPI

Caption: Schematic representation of the steps of coagulation factor activation (indicated by solid arrows) leading to thrombin formation and the corresponding steps of inhibition (indicated by broken arrows).Coagulation factors are represented by roman numbers. TF, tissue factor. AT, antithrombin. TM-APC-PS, thrombomodulin-activated protein C-protein S. TFPI, tissue factor pathway inhibitor.
